trib1 (ZFIN:ZDB-GENE-091207-4)
Organism: Danio rerio
Type: Gene Ontology causal activity model

Annotated activities:
- trib1 acts causally upstream of or within liver development [PMID 23813869]